Organism: Mycobacterium tuberculosis
Source: iPTMnet
Note: the organism is that of the substrates

Substrates (phosphorylation sites) (1):
- trxB2 (thioredoxin reductase): Y32 (UniProt); PMID 29317718

Enzyme: PtkA
